mini-ykkC regulon
Proteus mirabilis HI4320, RegPrecise 3

Biological process: Multidrug resistance
Regulator family: RF01068
Regulog: mini-ykkC - Enterobacteriales
Regulator type: RNA regulatory element
Size: 1 genes in 1 operons
Method: comparative genomics reconstruction; positions are relative to the first gene's start codon

Regulated operons:
- ykkC. Element: GGCTGGGACGACCCA... at -69 (score 39.1). Genes: ykkC (PMI3584): Quaternary ammonium compound-resistance protein sugE.
